(5R)-5,6-dihydro-5-(thymidin-7-yl)thymidine (in DNA) (cpd23041) in ModelSEED biochemistry

formula C20H24N4O18P3R2, charge -3; SMILES *OP(=O)([O-])OC[C@H]1O[C@@H]2C[C@@H]1OP(=O)([O-])OC[C@H]1O[C@H](C[C@@H]1OP(=O)([O-])O*)N1C[C@](C)(Cc3cn2c(=O)[nH]c3=O)C(=O)NC1=O

Synonyms: (5R)-5,6-dihydro-5-(thymidin-7-yl)thymidine in DNA

MetaCyc CPD-11654

Consumed in:
- (5R)-5,6-dihydro-5-(thymidin-7-yl)thymidine (in DNA) <=> thymidylyl-(3'-5')-thymidylate (in DNA) (rxn21352, EC 4.1.99.14)
- (5R)-5,6-dihydro-5-(thymidin-7-yl)thymidine (in DNA) <=> a thymidine dimer in DNA (rxn54032)